A KEGG ortholog group

Diseases
  Primary ciliary dyskinesia (H00564)

Functional classification
  KEGG Orthology (KO) > Brite Hierarchies > Protein families: signaling and cellular processes > Cilium and associated proteins
  Cilium and associated proteins > Motile cilia and associated proteins > Dynein assembly factors

The ortholog described above: cilia- and flagella-associated protein 300
KEGG ortholog K24230
Symbol: CFAP300

Genes in model organisms
  Homo sapiens (human): CFAP300
  Mus musculus (house mouse): Cfap300
  Rattus norvegicus (rat): Cfap300
  Danio rerio (zebrafish): cfap300

References
  Hoben IM et al. Mutations in C11orf70 Cause Primary Ciliary Dyskinesia with Randomization of Left/Right Body Asymmetry Due to Defects of Outer and Inner Dynein Arms. Am J Hum Genet 102:973-984 (2018) doi:10.1016/j.ajhg.2018.03.025
